Protein complexes predicted from mass spectrometry experiments, hu.MAP 3.0, confidence level 6 of 6 (1 is the highest)
Organism: Homo sapiens

Complex 12321.1: GPR50, ALK
Complex 12322.1: A6ND20, A6NL58, LPL, XDH, EEF2KMT, MTRFR
Complex 12323.1: EIF4E1B, EIF4G3, EIF4EBP3, EIF4E, EIF4EBP1, EIF4EBP2, EIF4ENIF1, ANGEL1
Complex 12324.1: OR2G6, SMIM5, SLC44A5, OR10S1
Complex 12325.1: AP3B1, AP3D1, AP3M2, AP3S2, AP3B2, AP3S1, EPB41L3, AP3M1
Complex 12326.1: TTK, SLC18A1, CLN8
Complex 12327.1: CHRNB1, SNX8
Complex 12328.1: CEACAM8, ZPLD1, SERPINI1
Complex 12329.1: SOCS3, RIC1, RGP1
Complex 12330.1: GAPDHS, PCDH17, PCDH7, FCGR1A, FREM2, FAT4, PCDH20, PCDH19, OPA3, PCDH9, CELSR2, PCDH12, CELSR3, PCDHGC3, PCDHGB4, PSG8, PCDHB1, PCDHGB7, PCDHGB6, PCDHGB3, PCDHGB2, PCDHGB1, PCDHGA11
Complex 12331.1: LONRF1, LONRF2, ZFYVE1
Complex 12332.1: PPIAL4C, SERPINB9, ST3GAL3, TESK1, DDIAS, TIMD4
Complex 12333.1: RBMXL2, FAM228A, RFK, DYDC2, TRIM31
Complex 12334.1: C11orf58, PRTN3, TMEM69, EGLN3
Complex 12335.1: PSMF1, SHPK, FBXW2
Complex 12336.1: IQGAP2, LY6G5B
Complex 12337.1: NCKAP5, KIF3C, KIF3B, HAGH, DNAL1, CAMSAP1, LYG1, KIFAP3, NCKAP5L, KIF3A, MFHAS1
Complex 12338.1: TNFRSF1B, KCNA4, SP2, GEN1, ZNF260, CAMSAP1, CCDC112, ENKD1, ZFP64
Complex 12339.1: RFPL4A, FAM90A26, PPP1R37, GLUD2, LONRF3, RFPL4B, FAM90A1, MTMR14, KDM5B
Complex 12340.1: DDR1, DDR2, MYCT1, GPR83
Complex 12341.1: MAPK8, MAPK9, DUSP8, FAM110D, ACBD6
Complex 12342.1: SLCO4A1, LGALS12
Complex 12343.1: AZI2, IRAK3
Complex 12344.1: DDX3X, ANG, RNASE1, HOXD4, HOXC4, HOXC6, RNASE2, RNASE3, RNH1, HOXB9, HOXB4, HOXA6, RNASE4, HOXA4, DYNC2H1, ZNF282, RABGAP1
Complex 12345.1: OR5F1, FABP1, GNPNAT1
Complex 12346.1: APOD, TFPI, C8orf34, HSCB, RPE
Complex 12347.1: ADAMTS3, UBE2D1, UBE2D3, SLC2A7, RNF10, UBE2E3, UBE2W, RNF25, UBE2D4
Complex 12348.1: IDH3B, IDH3A, IDH3G
Complex 12349.1: G2E3, EFHD1, PLAGL2
Complex 12350.1: C1orf226, ELL2, CCNT1, CCNT2, NOS1AP, MLLT3, PIP4K2A, CDK9, AFF1, AFF3, ELL, PIP4K2B, MLLT1, GRM3, MEX3C, USPL1, CWC27, ENTHD1, PLCD3, CAMKV, VANGL1, PIP4K2C, PNISR, RTF1, EAF2, NAF1, EAF1, HEXIM2, DENND2D, ELL3, CWC22, JCAD, AFF4, ICE1
Complex 12351.1: CYP2C8, CYP2C9, CYP2C18, CYP2C19, CDK16, SLC75A1
Complex 12352.1: ZNF263, RPS27A, FAM78B, THAP7, LRRC42
Complex 12353.1: ATG12, ATG10
Complex 12354.1: DVL1, ZNF74, RNF187, IKZF4
Complex 12355.1: IDH1, ARHGDIA, HINT2
Complex 12356.1: SCN9A, ORMDL2, TLCD1, CRELD1, TMEM14C
Complex 12357.1: KLK8, CRISP3, SLC2A8
Complex 12358.1: SLC25A52, PDPN, DCPS, IMMP2L, EVA1A, SLC38A7, EVA1B, CA14
Complex 12359.1: PLSCR1, NCAM1, OPCML, DAZAP2, TBCC, REEP1, GDE1, NTM, SIGLEC9
Complex 12360.1: CUTA, CBL, SHB, DIXDC1, ASAP3, FBLIM1
